Organism: Synechococcus sp. (strain CC9902)

Sub-pathway: glycine from L-serine
Step 1 of 1: Serine hydroxymethyltransferase, gene glyA (Syncc9902_2091), UniProt Q3AW18, EC 2.1.2.1
  (6R)-5,10-methylene-5,6,7,8-tetrahydrofolate + glycine + H2O = (6S)-5,6,7,8-tetrahydrofolate + L-serine [RHEA:15481]
  Cofactors: pyridoxal 5'-phosphate
  Location: Cytoplasm
  Function: Catalyzes the reversible interconversion of serine and glycine with tetrahydrofolate (THF) serving as the one-carbon carrier. This reaction serves as the major source of one-carbon groups required for the biosynthesis of purines, thymidylate, methionine, and other important biomolecules. Also exhibits THF-independent aldolase activity toward beta-hydroxyamino acids, producing glycine and aldehydes, via a retro-aldol mechanism.
  Evidence for the pathway: by sequence model

Pathway: glycine biosynthesis (amino-acid biosynthesis) in Synechococcus sp. (strain CC9902).
